succinyl-CoA:2,3,4,5-tetrahydropyridine-2,6-dicarboxylate N-succinyltransferase
KEGG reaction R04365

Equation:
Succinyl-CoA + 2,3,4,5-Tetrahydrodipicolinate + H2O <=> CoA + N-Succinyl-2-L-amino-6-oxoheptanedioate

Compounds:
  H2O (C00001, H2O)
  CoA (C00010, C21H36N7O16P3S)
  Succinyl-CoA (C00091, C25H40N7O19P3S)
  2,3,4,5-Tetrahydrodipicolinate (C03972, C7H9NO4)
  N-Succinyl-2-L-amino-6-oxoheptanedioate (C04462, C11H15NO8)

Substrate-product pairs:
  CoA / Succinyl-CoA (RC00004)
  2,3,4,5-Tetrahydrodipicolinate / N-Succinyl-2-L-amino-6-oxoheptanedioate (RC01136)

Pathways:
  Lysine biosynthesis (map00300)
  Metabolic pathways (map01100)
  Microbial metabolism in diverse environments (map01120)
  Biosynthesis of amino acids (map01230)

Modules:
  Lysine biosynthesis, succinyl-DAP pathway, aspartate => lysine (M00016)

Enzymes:
  2,3,4,5-tetrahydropyridine-2,6-dicarboxylate N-succinyltransferase (EC 2.3.1.117)

Orthologs:
  2,3,4,5-tetrahydropyridine-2,6-dicarboxylate N-succinyltransferase (dapD, K00674): E. coli dapD

Cross-references:
  RHEA: 17328
